Ligand: Plat
Organism: Mus musculus
Protein name: Tissue-type plasminogen activator

Receptors in cell-cell communication lists:
1. Lrp1 (Prolow-density lipoprotein receptor-related protein 1): listed by Baccin 2020, Cain 2020, CellTalkDB, ConnectomeDB2025, LIANA mouse consensus, NicheNet v1, Skelly 2018; inferred from the human pair; secreted ligand; curators' verdict: incorrect; PMID 26272917, 1502153, 11560943, 10632583
2. Itgam (Integrin alpha-M): listed by Cain 2020, CellTalkDB, ConnectomeDB2025, LIANA mouse consensus, Skelly 2018; inferred from the human pair; PMID 22677557
3. Itgb2 (Integrin beta-2): listed by Cain 2020, Skelly 2018
4. Anxa2 (Annexin A2): listed by ConnectomeDB2025; inferred from the human pair; PMID 22677557